3-Hydroxyisovaleryl-CoA <=> 3-Hydroxyisovalerate
KEGG reaction R10759

[Equation]
3-Hydroxyisovaleryl-CoA <=> 3-Hydroxyisovalerate

[Compounds]
* 3-Hydroxyisovaleryl-CoA (C05998, C26H44N7O18P3S)
* 3-Hydroxyisovalerate (C20827, C5H10O3)

[Substrate-product pairs]
* 3-Hydroxyisovaleryl-CoA / 3-Hydroxyisovalerate (RC00014)

[Pathways]
* Valine, leucine and isoleucine degradation (map00280)
* Metabolic pathways (map01100)

[Comment]
* unclear reaction
